DnaJ homolog subfamily C member 4
KEGG ortholog K09524
Symbol: DNAJC4

[Genes in model organisms]
* Homo sapiens (human): DNAJC4
* Mus musculus (house mouse): Dnajc4
* Drosophila melanogaster (fruit fly): DnaJ-60
* Caenorhabditis elegans (nematode): dnj-4
* Rattus norvegicus (rat): Dnajc4
